SGA1, glucan 1,4-alpha-glucosidase (Saccharomyces cerevisiae S288c)

Lipid-related gene in the LIPID MAPS Proteome Database (LMP007090). Gene ID 854708. UniProt P08019.

Synonyms: -
Alternate names: glucan 1,4-alpha-glucosidase
EC Number: 3.2.1.3
Catalytic Activity: Hydrolysis of terminal (1->4)-linked alpha-D- glucose residues successively from non-reducing ends of the chains with release of beta-D-glucose.
Similarity: Belongs to the glycosyl hydrolase 15 family. {ECO:0000305}.
KEGG pathways: Metabolic pathways; Starch and sucrose metabolism
GO function: glucan 1,4-alpha-glucosidase activity (IDA)
GO process: ascospore formation (IEP); glycogen catabolic process (IMP)
GO component: fungal-type vacuole (IDA)
Domains: Glucoamylase; Glycoside hydrolase family 15; Six-hairpin glycosidase; Six-hairpin glycosidase-like